Caption: Mechanisms of endothelial nitric oxide synthase (eNOS) uncoupling in endothelial dysfunction. A depletion of eNOS cofactor tetrahydrobiopterin (BH4), an L-arginine deficiency, and an increase in endogenous eNOS inhibitor, asymmetric dimethylarginine (ADMA), leads to eNOS uncoupling. Produced by the uncoupled enzyme, superoxide scavenges nitric oxide (NO) leading to the peroxynitrite formation. Peroxynitrite (1) oxidizes BH4, resulting in the eNOS uncoupling and perpetual superoxide production and subsequent peroxynitrite formation; (2) oxidizes low-density lipoproteins (LDL) forming oxidized LDL (ox-LDL) which in turn through the scavenger receptor, lectin-like oxidized low-density lipoprotein receptor-1 (LOX-1), downregulate the enzyme expression. Furthermore, ox-LDL stimulate nicotinamide adenine dinucleotide phosphate oxidase (NADPH oxidase) and xanthine oxidase to produce reactive oxygen species (ROS) in excess and increase arginase activity leading to reduction in L-arginine availability for nitric oxide synthase (NOS) and subsequent eNOS uncoupling and impaired NO generation. Moreover, arginase via increased formation of polyamines and L-proline stimulates vascular smooth muscle cell proliferation and extracellular matrix deposition, thereby contributing to intimal hyperplasia and remodeling processes; (3) nitrosylates the cationic amino acid transporter, therefore inhibiting the L-arginine transport in endothelial cells and increasing the rate of arginine efflux; (4) increases the activity of protein-arginine methyl transferase (PRMTs) and inhibits that of dimethylarginine dimethylaminohydrolase (DDAH), resulting in elevated ADMA levels, which in turn via inhibition of NO synthesis and eNOS uncoupling enhance production of ROS. Oxidative stress in turn upregulates ADMA levels; (5) through activation of transcription factor, nuclear factor kappa-light-chain-enhancer of activated B cells (NF-κB) induces expression of inducible nitric oxide synthase (iNOS), arginase, and inflammatory and immune genes (cytokines, chemokines, adhesion molecules, acute phase proteins, regulators of apoptosis, and cell proliferation) potentiating inflammation via further recruitment of adaptive and innate immune cells and ROS generation, leading to persistence of inflammation and disease progression. Abbreviations: eNOS: endothelial nitric oxide synthase; NO: nitric oxide; BH4: tetrahydrobiopterin; ADMA: asymmetric dimethylarginine; O2−: superoxide; ONOO-: peroxynitrite; BH2: dihydrobiopterin; DHFR: dihydrofolate reductase; ox-LDL: oxidized LDL; NADPH oxidase: nicotinamide adenine dinucleotide phosphate oxidase; LDL: low-density lipoproteins; iNOS: inducible nitric oxide synthase; NF-κB: nuclear factor kappa light-chain-enhancer of activated B cells; DDAH: dimethylarginine dimethylaminohydrolase; PRMT: protein arginine methyl transferase.
Paper: Role of the eNOS Uncoupling and the Nitric Oxide Metabolic Pathway in the Pathogenesis of Autoimmune Rheumatic Diseases. Anna Łuczak, et al. Oxid Med Cell Longev. 2020;2020:1417981. PMC7174952, Figure 2
Pathway figure: Endothelial nitric oxide synthase (eNOS) uncoupling in endothelial dysfunction
